hydrogenphosphate (Homo sapiens): relations recorded in HumanCyc
The pairs below are inferred automatically from reactions and complexes. Any citations are for those, not for the pair itself.

hydrogenphosphate is produced from (S)-NADPHX(4-); ATP(4-) [PMID 10864948, 17662945]; GTP(4-) [PMID 12234496, 12600208]; NADP(3-); NADPH(4-); dihydrogenphosphate; diphosphoric acid; water [PMID 12234496, 12600208, 17662945].
hydrogenphosphate is used to produce alpha-D-Glcp-(1->4)-alpha-D-Glcp-(1->4)-alpha-D-Glcp-(1->4)-D-Glcp; purine nucleobase.
hydrogenphosphate reacts with GDP-alpha-D-glucose(2-); nebularine.